Globoside GalGb3Cer
===================

SwissLipids class SLM:000748064.
Synonyms: an alpha-D-galactosyl-(1->3)-alpha-D-galactosyl-(1->4)-beta-D-galactosyl-(1->4)-beta-D-glucosyl-(1<->1')-Cer
Parent class: Globoside
Formula: C28H47NO23R2
SMILES: [C@@H]1([C@@H]([C@H]([C@@H]([C@H](O1)CO)O[C@H]2[C@@H]([C@H]([C@H]([C@H](O2)CO)O[C@@H]3[C@@H]([C@H]([C@H]([C@H](O3)CO)O)O[C@@H]4[C@@H]([C@H]([C@H]([C@H](O4)CO)O)O)O)O)O)O)O)O)OC[C@@H]([C@@H](*)O)NC(=O)*
ChEBI: CHEBI:140743
Subclasses: Globoside GalGb3Cer (d18:0); Globoside GalGb3Cer (d18:1(4E)); Globoside GalGb3Cer (t18:0)
PMIDs: 10854427